Jk1423 regulon
Corynebacterium aurimucosum ATCC 700975, RegPrecise 3

Regulator family: TetR
Regulator locus tag: cauri_1679
Regulog: Jk1423 - Corynebacteriaceae
Regulator type: Transcription factor
Regulation mode: repressor (activator)
Size: 3 genes in 1 operons
Method: comparative genomics reconstruction; positions are relative to the first gene's start codon

Regulated operons:
Operon jk1421-jk1422-jk1423
  Sites: TTAGAAACATAGTGTTGCCAT at -100 (score 6.2); ATAGAAACAGAATGTTTCTAT at -78 (score 6)
  jk1421 (cauri_1677): Predicted ABC transporter, permease protein
  jk1422 (cauri_1678): Predicted ABC transporter, ATP-binding protein
  jk1423 (cauri_1679): Predicted transcriptional regulator, TetR family
